MNXR205479: reaction in the MetaNetX namespace

Reaction: (2E)-pentadecenoyl-CoA + 4 H(+) + H2O = 3-hydroxypentadecanoyl-CoA
Mass and charge balanced.
Compounds:
- (2E)-pentadecenoyl-CoA (MNXM1103993; chebi:77545), C36H58N7O17P3S, charge -4, SMILES CCCCCCCCCCCC/C=C/C(=O)SCCNC(=O)CCNC(=O)[C@H](O)C(C)(C)COP(=O)([O-])OP(=O)([O-])OC[C@H]1O[C@@H](N2C=NC3=C2N=CN=C3N)[C@H](O)[C@@H]1OP(=O)([O-])[O-]
- H(+) (MNXM1; mnx:PROTON), H, charge 1, SMILES [H+]
- H2O (WATER; mnx:WATER), H2O, charge 0, SMILES [H]O[H]
- 3-hydroxypentadecanoyl-CoA (MNXM1554319; hmdb:HMDB0301222), C36H64N7O18P3S, charge 0, SMILES CCCCCCCCCCCCC(O)CC(=O)SCCNC(=O)CCNC(=O)C(O)C(C)(C)COP(=O)(O)OP(=O)(O)OCC1OC(N2C=NC3=C(N)N=CN=C32)C(O)C1OP(=O)(O)O

The same reaction in each source database:
- VMH HMR_3183: Water + (2E)-Pentadecenoyl-CoA => 3-Hydroxypentadecanoyl Coenzyme A
